Reactions and enzymes of one metabolic pathway
1. UDP-D-glucose + an anthocyanidin = UDP + an anthocyanidin-3-O-beta-D-glucoside
   enzyme: anthocyanidin 3-O-glucosyltransferase (EC 2.4.1.115); delphinidin 3,5-di-O-glucoside 3'-O-glucosyltransferase (EC 2.4.1.238)
   note: general reaction (see R06534, R06535 and R06536); natural substrates
   ids: KEGG R03797; MetaCyc 2.4.1.115-RXN; BRENDA BR44145,BS374815
2. a (2R,3S,4S)-leucoanthocyanidin + 2-oxoglutarate + O2 = a (4S)- 2,3-dehydroflavan-3,4-diol + succinate + CO2 + H2O
   enzyme: anthocyanidin synthase (EC 1.14.20.4) [Arabidopsis thaliana LDOX]
   note: natural substrates
   ids: MetaCyc RXN-18348; BRENDA BR51931
3. a (4S)- 2,3-dehydroflavan-3,4-diol = an anthocyanidin + H2O
   enzyme: anthocyanidin synthase (EC 1.14.20.4) [Arabidopsis thaliana LDOX]; no enzyme assigned
   note: natural substrates
   ids: MetaCyc RXN-18349; BRENDA BR51932
Gene names in square brackets are Swiss-Prot proteins with that EC number.

Pathway: anthocyanin biosynthesis (MetaCyc pathway; reactions matched in BKMS-react)